Chorismate biosynthesis in Clostridium acetobutylicum (strain ATCC 824 / DSM 792 / JCM 1419 / IAM 19013 / LMG 5710 / NBRC 13948 / NRRL B-527 / VKM B-1787 / 2291 / W)

Class: Metabolic intermediate biosynthesis

Sub-pathway: chorismate from D-erythrose 4-phosphate and phosphoenolpyruvate
Step 2 of 7: 3-dehydroquinate synthase, gene aroB (CA_C0894), UniProt Q97KM3, EC 4.2.3.4
  7-phospho-2-dehydro-3-deoxy-D-arabino-heptonate = 3-dehydroquinate + phosphate [RHEA:21968]
  Cofactors: NAD(+), Co(2+), Zn(2+)
  Location: Cytoplasm
  Evidence for the pathway: by sequence model
Step 3 of 7: 3-dehydroquinate dehydratase, gene aroQ (CA_C0899), UniProt Q97KL8, EC 4.2.1.10
  3-dehydroquinate = 3-dehydroshikimate + H2O [RHEA:21096]
  Function: Catalyzes a trans-dehydration via an enolate intermediate.
  Evidence for the pathway: by sequence model
Step 6 of 7: 3-phosphoshikimate 1-carboxyvinyltransferase, gene aroA (CA_C0895), UniProt Q97KM2, EC 2.5.1.19
  3-phosphoshikimate + phosphoenolpyruvate => 5-O-(1-carboxyvinyl)-3-phosphoshikimate + phosphate [RHEA:21256]
  Location: Cytoplasm
  Evidence for the pathway: by sequence model
